Organism: Pseudomonas aeruginosa PAO1
Location: Cytoplasmic
General function: cellular protein metabolic process
Specific function: protein binding, translation elongation factor activity

Protein: elongation factor Ts (tsf, PA3655)